NOTCH2NLC (Homo sapiens): relations recorded in Comparative Toxicogenomics Database

NOTCH2NLC is affected by acrolein [PMID 32699268]; alpha-pinene [PMID 32699268]; ozone [PMID 32699268]; volatile organic compound [PMID 32699268].